T-cell intrinsic Toll-like receptor signaling: implications for cancer immunotherapy and CAR T-cells
T-cell intrinsic Toll-like receptor signaling: implications for cancer immunotherapy and CAR T-cells. Yasmin Nouri, et al. J Immunother Cancer. 2021;9(11):e003065. PMC8606765, F1

APC-mediated and T-cell intrinsic TLR activity. (A) TLR ligands can activate T-cells indirectly via APCs, where after ligand binding, TLR signaling via NF-kB induces an upregulation of MHC, costimulatory receptors, and proinflammatory cytokines. (B) TLR ligands can also induce T-cell activation directly via TLR molecules expressed on the T-cell surface. In CD4+ and CD8+ effector T-cells, this activation is characterized by proinflammatory cytokines, memory T-cell formation, enhanced sensitivity to antigens and suppression of regulatory T-cells. In regulatory T-cells, different TLR ligands can have contrasting effects, either enhancing or suppressing their function. These different mechanisms, APC-mediated and T-cell intrinsic, likely work in concert in response to systemic TLR ligand exposure. The T-cell intrinsic pathway can be specifically exploited in T-cell mediated treatments such as adoptive cell transfers. APCs, antigen-presenting cells; IL-1, interleukin 1; MHC, major histocompatibility complex; NF-kB, nuclear factor kappa B; TLR, Toll-like receptor; TNFα, tumor necrosis factor-α.

Automatic matches of the figure's words to Homo sapiens gene names (unchecked): APC, CD40, CD80, CD86, CD28, CD4, IFNG, FOXP3
